Eya3 (MGI:MGI:109339)
GO-CAM causal activity model. Organism: Mus musculus.

Annotated activities:
- Eya3 has chromatin binding [genetic interaction: PMID 19008232]
- Eya3 acts causally upstream of or within protein dephosphorylation [direct assay: PMID 14628052]
- Eya3 has protein tyrosine phosphatase activity [direct assay: PMID 14628052]
- Eya3 has protein tyrosine/serine/threonine phosphatase activity [direct assay: PMID 14628042]
Other statements:
- Eya3 (located in nucleus) [direct assay: PMID 14628042]
- Eya3 (part of transcription regulator complex) [physical interaction: PMID 19008232]